MNXR130481: reaction in the MetaNetX namespace

Reaction: IFNRJ (MNXM164840) = Receptor JAK complex (MNXM165108) + Interferon alpha-1 (MNXM168006)
Not balanced or not checked.

The same reaction in each source database:
- SABIO-RK 11403: Receptor JAK complex + Interferon alpha-1 = IFNRJ
